SynGO synapse annotation of Kcnb1
GO-CAM causal activity model. Organism: Rattus norvegicus.
Rationale: Fig.5: "Kv2.1-IR is restricted to the postsynaptic membrane and is clustered at specific synaptic sites on the membrane" - "Most importantly, the labelling was always concentrated at the postsynaptic side of the synaptic apposition, with very little migration of reaction product into the synaptic cleft (Fig. 5). The immunolabelling is concentrated close to the surface membrane, and appears closely associated with the subsynaptic cistern (Fig. 5A, B and C). ". Experimental description: - "Adult male Sprague-Dawley rats were killed..."

Annotated activities:
1. activity of Kcnb1 [PMID 14608003]
   occurs in: postsynaptic specialization membrane (part of cholinergic synapse (part of spinal cord)) [PMID 14608003]

Gene products: Kcnb1